Relations of Homo sapiens EDAR in Comparative Toxicogenomics Database, through Pathway Commons
Pathway Commons computed the links between genes from records about chemicals. Many just mean that two genes share a chemical or a treatment in the cited papers.

EDAR is affected by 4,4'-sulfonyldiphenol [PMID 31601247]; Arsenic [PMID 24675094, 25304211]; CGP 52608 [PMID 28238834]; N(alpha)-methyl-L-tryptophan [PMID 31054353]; aristolochic acid A [PMID 33212167]; arsenite(3-) [PMID 23974009]; benzo[a]pyrene [PMID 27901495]; benzo[e]pyrene [PMID 30157460]; bis(2-ethylhexyl) phthalate [PMID 31163220]; bisphenol A [PMID 31601247]; fulvestrant [PMID 31601247]; methapyrilene [PMID 30157460]; nickel atom [PMID 24768652, 25583101]; quercetin [PMID 30152185]; silicon dioxide [PMID 25351596, 25895662].
EDAR is in a complex with RORA.